# Tetridamine maleate
KEGG drug D08577
Also called: Deb (TN); Fomene (TN)

## Properties
Formula: C9H15N3. C4H4O4
Exact mass: 281.1376
Mol weight: 281.31

## Efficacy
Analgesic, Anti-inflammatory

## Cross-references
CAS: 22911-97-3
PubChem: 96025261
LigandBox: D08577
NIKKAJI: J321.161D
